SNAP29 (Homo sapiens): relations recorded in Comparative Toxicogenomics Database
Pathway Commons computed the links between genes from records about chemicals. Many just mean that two genes share a chemical or a treatment in the cited papers.

SNAP29 has its expression controlled by FGF2 [PMID 37664457].
SNAP29 is affected by (-)-epigallocatechin 3-gallate [PMID 35701726]; 5-fluorouracil [PMID 16803524]; CGP 52608 [PMID 28238834]; Lactic Acid [PMID 30851411]; N(alpha)-methyl-L-tryptophan [PMID 31054353]; aristolochic acid A [PMID 33212167]; bisphenol A [PMID 33376534]; cadmium atom [PMID 35301059]; cisplatin [PMID 16803524]; cobalt dichloride [PMID 19376846]; ethyl methanesulfonate [PMID 23649840]; methyl methanesulfonate [PMID 23649840]; methylarsonous acid [PMID 23487506]; methylmercury chloride [PMID 28001369]; paracetamol [PMID 22230336, 33387578]; sodium arsenite [PMID 33939924]; temozolomide [PMID 31758290]; testosterone enanthate [PMID 17440010]; valproic acid [PMID 23179753, 28001369].
SNAP29 is in a complex with CAPRIN1; RORA.